MNXR157165: Exchange of TrpArgAla

Reaction: Trp-Arg-Ala (MNXM1127018) [side 1] = Trp-Arg-Ala (MNXM1127018) [side 2]
Mass and charge balanced. Transport between compartments.
Compounds:
- Trp-Arg-Ala (MNXM1127018; chebi:164435), C20H29N7O4, charge 0, SMILES C[C@H](NC(=O)[C@H](CCCN=C(N)N)NC(=O)[C@@H](N)CC1=CNC2=C1C=CC=C2)C(=O)O

The same reaction in each source database:
- BiGG EX_trpargala_e (Exchange of TrpArgAla): Tryptophanyl-Arginyl-Alanine [model boundary] = Tryptophanyl-Arginyl-Alanine [extracellular]
